Category: lrr ig
Organism: Homo sapiens
Source: HPMR, functional category of intercellular communication
Parent category: receptor

Members (3):
- AMIGO1, LRRC4B, LRRC4C